Organism: Homo sapiens

Steps in order:

(1) SPAM1 Binds Hyaluronic Acid
Inputs: SPAM1 [plasma membrane] + HUA [extracellular region]
Outputs: SPAM1:Hyaluronic acid [extracellular region]
The fertilizing spermatozoon must penetrate the surrounding cumulus mass, (or cumulus oophorus), consisting of follicular cells dispersed in a polymerized matrix composed mainly of hyaluronic acid.
Where:
  HUA = hyaluronate
  SPAM1:Hyaluronic acid = complex of SPAM1, HUA
Evidence (PubMed): 8195297
Followed by: step 2

(2) Association of ADAM and B4GALT1 With ZP3
Inputs: B4GALT1 [plasma membrane] + Adam Complex [plasma membrane] + Zona pellucida [extracellular region]
Outputs: Zona pellucida:B4GALT1 [extracellular region]
In humans induction of acrosome reaction is mediated by ADAM and B4GALT1 binding to ZP3 and ZP4. Binding of ZP3 to its putative sperm receptor zona receptor kinase, leads to its aggregation and downstream cAMP signaling.
Where:
  Adam Complex = complex of ADAM21, ADAM20, ADAM30, ADAM2
  Zona pellucida = complex of OVGP1, ZP3, ZP2, ZP4, ZP1
  Zona pellucida:B4GALT1 = complex of B4GALT1, Adam Complex, Zona pellucida
Evidence (PubMed): 20364096
Leads on, in another pathway, to: Acrosin Cleavage

Members (11): ADAM2, ADAM20, ADAM21, ADAM30, B4GALT1, OVGP1, SPAM1, ZP1, ZP2, ZP3, ZP4

These steps make up the pathway: Interaction With Cumulus Cells And The Zona Pellucida
Reactome R-HSA-2534343; GO: sperm-egg recognition (GO:0035036)

Parent pathway: Fertilization

A typical mammalian egg is surrounded by an outer layer of about 3,000 cumulus cells embedded in an extracellular matrix rich in hyaluronic acid. It is suggested that the fertilizing sperm with it's acrosome intact, passes through the cumulus cell layer.
The zona pellucida (ZP), a glycoproteinaceous matrix surrounding the mammalian oocyte plays an important role in species specific sperm-egg binding, induction of acrosome reaction in the ZP bound spermatozoa, avoidance of polyspermy and protection of the embryo prior to implantation. The human ZP matrix is composed of 4 glycoproteins designated as ZP1, ZP2, ZP3 and ZP4.
Evidence (PubMed): 8195297, 20364096